Relations of Homo sapiens KCNMA1-AS2 in Comparative Toxicogenomics Database, through Pathway Commons

KCNMA1-AS2 is affected by benzo[a]pyrene [PMID 30157460].